A stepwise demonstration of the hepatitis C virus internal ribosome entry site (HCV IRES) translation initiation pathway
Understanding the potential of hepatitis C virus internal ribosome entry site domains to modulate translation initiation via their structure and function. Anas Khawaja, et al. Wiley Interdiscip Rev RNA. 2015 Mar-Apr;6(2):211-224. PMC4361049, Figure 1

A stepwise demonstration of the hepatitis C virus internal ribosome entry site (HCV IRES) translation initiation pathway. The specified arrangement of the HCV IRES domains and ribosomal subunits along with the particular placement of a subset of canonical eukaryotic translation initiation factors (eIFs) required to assemble the pre-initiation 48S and 80S complexes are depicted. The red arrows indicate eIF2-GTP-independent translation under stress (upon eIF2α phosphorylation), when protein synthesis continues with eIF5B or other reported factors (eIF2A, eIF2D). Mutations in different HCV IRES domains that may inhibit particular stages of translation complex formation are shown under the arrows.

Automatic matches of the figure's words to Homo sapiens gene names (unchecked): IL1A, EIF5B, ELF3, ELF2, EIF2A, EIF2D
